hypothetical protein (wspB, PA3707)

Organism: Pseudomonas aeruginosa PAO1
Location: Cytoplasmic
General function: signal transduction, chemotaxis
Specific function: signal transducer activity